WNT16 (wingless-type MMTV integration site family, member 16)
Signalling relations curated in SPIKE. Organism: Homo sapiens.

- Member of: WNT (family)
- Interacts with: BCL6 (Y2H) [PMID 17145710]